fibronectin type III domain-containing protein 4/5
KEGG ortholog K24486
Symbol: FNDC4_5

[Functional classification]
  KEGG Orthology (KO) > Brite Hierarchies > Protein families: signaling and cellular processes > Domain-containing proteins not elsewhere classified
  Domain-containing proteins not elsewhere classified > Fibronectin (FN) domain-containing proteins > Fibronectin type III domain-containing proteins

[Genes in model organisms]
  Homo sapiens (human): FNDC5, FNDC4
  Mus musculus (house mouse): Fndc5, Fndc4
  Rattus norvegicus (rat): Fndc4, Fndc5
  Danio rerio (zebrafish): fndc4b, fndc5b, fndc4a, fndc5a

[References]
  Teufel A et al. Frcp1 and Frcp2, two novel fibronectin type III repeat containing genes. Gene 297:79-83 (2002) doi:10.1016/s0378-1119(02)00828-4
